iAM_Pb448: NAD Metabolism
Organism: Plasmodium berghei
3 reactions and 2 genes.
The model file names no subsystems; reactions are grouped by the subsystem or pathway that their identifiers have in BiGG, VMH, KEGG or MetaCyc, so a group may be only a fragment of its pathway.

1. Nicotinate-mononucleotide adenylyltransferase, EC 6.3.5.1
   ATP + Deamino-NAD+ + L-Glutamine + H2O -> AMP + L-Glutamate + H+ + NAD+ + Diphosphate  (cytosol)
   Genes: PBANKA_082750
   Rhea 24385, 24384; KEGG R00257; MetaNetX MNXR97678

2. NMN synthetase, EC 2.4.2.12
   H+ + Nicotinamide + 5-Phospho-alpha-D-ribose 1-diphosphate -> NMN + Diphosphate  (cytosol)
   Rhea 16151, 16150; KEGG R01271; MetaNetX MNXR101911

3. NAD(P) transhydrogenase, EC 1.6.1.5, 1.6.1.2
   H+ [cytosol] + NADH [mitochondria] + NADP+ [mitochondria] <-> H+ [mitochondria] + NAD+ [mitochondria] + NADPH [mitochondria]
   Genes: PBANKA_131720
   Rhea 47995, 47992; MetaNetX MNXR104804

Genes: PBANKA_082750, PBANKA_131720